MNXR136364: coenzyme F430 precursor synthase 5 (cyclization)

Reaction: 15,17-seco-F430-17-acid (MNXM6645) = coenzyme F430 (MNXM726722) + H2O (WATER)
Not balanced or not checked.
Compounds:
- 15,17-seco-F430-17-acid (MNXM6645; biggM:sf430a)
- coenzyme F430 (MNXM726722; chebi:60540), C42H46N6NiO13, charge -4, SMILES C[C@@]12CC(=O)N[C@@]13C[C@H]1[C@@H](CCC(=O)[O-])[C@](C)(CC(N)=O)C4=[N+]1[Ni-2]15N6C(=CC(=[N+]31)[C@H]2CCC(=O)[O-])[C@@H](CC(=O)[O-])[C@H](CCC(=O)[O-])C6=C1C(=O)CC[C@@H]2C1=[N+]5[C@H](C4)[C@H]2CC(=O)[O-]
- H2O (WATER; mnx:WATER), H2O, charge 0, SMILES [H]O[H]

The same reaction in each source database:
- ModelSEED rxn10512 (coenzyme F430 precursor synthase 5 (cyclization); F430S5): 2 H+ + 15,17-seco-F430-17-acid = H2O + Factor F430
